Curated chemical-gene interactions, Comparative Toxicogenomics Database
Organism: Xenopus laevis

Interactions in context:
- the compound inhibits the reaction [[6-fluorotestosterone co-treated with Norgestrel] binds to and results in increased activity of AR.L protein] (PMID 33049310)
- CYP17A1 protein affects the chemical synthesis of the compound (PMID 15640159)
- the compound binds to and results in increased activity of ESR1.L protein (PMID 33049310)
- the compound binds to and results in increased activity of ESR2.L protein (PMID 33049310)

Compound: Dehydroepiandrosterone (MeSH D003687)
